Pathway: NAD(+) biosynthesis
Organism: Verminephrobacter eiseniae (strain EF01-2)

Class: Cofactor biosynthesis

Sub-pathway: nicotinate D-ribonucleotide from nicotinate
Step 1 of 1: Nicotinate phosphoribosyltransferase, gene pncB (Veis_2067), UniProt A1WJL0, EC 6.3.4.21
  5-phospho-alpha-D-ribose 1-diphosphate + nicotinate + ATP + H2O = nicotinate beta-D-ribonucleotide + ADP + phosphate + diphosphate [RHEA:36163]
  Function: Catalyzes the synthesis of beta-nicotinate D-ribonucleotide from nicotinate and 5-phospho-D-ribose 1-phosphate at the expense of ATP.
  Evidence for the pathway: by sequence model
